P. gingivalis allosaminyl-phosphoglycerol-lipid A (penta-acylated) (cpd46238) in ModelSEED biochemistry

formula C118H214N3O47P3, charge -6, mass 2519.902; SMILES CCCCCCCCCCCCCCCC(=O)O[C@H](CCCCCCCCCCCC(C)C)CC(=O)N[C@H]1[C@H](OC[C@H]2O[C@H](OP(=O)([O-])[O-])[C@H](NC(=O)C[C@H](O)CCCCCCCCCCCC(C)C)[C@@H](OC(=O)C[C@H](O)CCCCCCCCCCCCC)[C@@H]2O)O[C@H](CO[C@]2(C(=O)[O-])C[C@@H](O[C@]3(C(=O)[O-])C[C@@H](O)[C@@H](O)[C@@H]([C@H](O)CO)O3)[C@@H](OP(=O)([O-])OC[C@@H](O)CO[C@H]3O[C@H](CO)[C@@H](O)[C@@H](O)[C@H]3[NH3+])[C@@H]([C@H](O)CO)O2)[C@@H](OP(=O)([O-])[O-])[C@@H]1OC(=O)C[C@H](O)CCCCCCCCCC(C)C; InChIKey MKXPCVSYWUOYIO-UQJBDPFNSA-H

MetaCyc CPD-24252

Formed in:
- P. gingivalis phosphoglycerol-lipid A (penta-acylated) + UDP-alpha-D-allosamine <=> UDP + H+ + P. gingivalis allosaminyl-phosphoglycerol-lipid A (penta-acylated) (rxn59821)
Consumed in:
- GDP-mannose + P. gingivalis allosaminyl-phosphoglycerol-lipid A (penta-acylated) <=> GDP + H+ + P. gingivalis alpha-D-mannosyl-[allosaminyl]-phosphoglycerol-lipid A (penta-acylated) (rxn60428)